Eif2b4 (MGI:MGI:95300)
GO-CAM causal activity model. Organism: Mus musculus.

Other statements:
- Eif2b4 (contributes to guanyl-nucleotide exchange factor activity) [sequence orthology: GO_REF:0000008]
- Eif2b4 (part of eukaryotic translation initiation factor 2B complex) [sequence orthology: GO_REF:0000008]